Organism: Mannheimia succiniciproducens MBEL55E
Source: RegPrecise 3
Regulator type: Transcription factor
Regulation mode: repressor
Size: 3 genes in 1 operons
Method: comparative genomics reconstruction; positions are relative to the first gene's start codon

Regulated operons:
- manX-manY-manZ. Site: GCTGAAACGTTTTATC at -54 (score 4.8). Genes: manX (MS2379): PTS system, mannose-specific IIA component (EC 2.7.1.69) / PTS system, mannose-specific IIB component (EC 2.7.1.69); manY (MS2378): PTS system, mannose-specific IIC component (EC 2.7.1.69); manZ (MS2377): PTS system, mannose-specific IID component (EC 2.7.1.69).

Regulon: FruR regulon
Biological process: Fructose utilization
Effector: Fructose-1-phosphate; Fructose-1,6-diphosphate
Regulator family: LacI
Regulator locus tag: MS1317
Regulog: FruR - Pasteurellales
